Relations of Homo sapiens NMNAT1 in PhosphoSitePlus, through Pathway Commons

NMNAT1 has its phosphorylation controlled by PRKCA [PMID 17360427].